A drug

Properties
* Formula: C16H18N3O5S. Na
* Exact mass: 387.0865
* Mol weight: 387.39

Efficacy
* Antibacterial, Cell wall biosynthesis inhibitor

Targets
* penicillin binding protein

Pathways of the targets
* Peptidoglycan biosynthesis (ko00550)

Interactions
* Drug interaction

Class
* Antibacterial
* DG01710  beta-Lactam antibiotic
* DG01713  Penicillin skeleton group
* DG01480  Penicillin
* DG01780  Extended spectrum penicillin

The drug described above: Amoxicillin sodium (USAN)
KEGG drug D02925

Classification
* Anatomical Therapeutic Chemical (ATC) classification > J ANTIINFECTIVES FOR SYSTEMIC USE > J01 ANTIBACTERIALS FOR SYSTEMIC USE > J01C BETA-LACTAM ANTIBACTERIALS, PENICILLINS > J01CA Penicillins with extended spectrum > J01CA04 Amoxicillin
* Drug groups > Antibacterial > DG01710  beta-Lactam antibiotic > DG01713  Penicillin skeleton group > DG01480  Penicillin > DG00520  Amoxicillin
* Drug groups > Antibacterial > DG01780  Extended spectrum penicillin > DG00520  Amoxicillin
* Antimicrobials > Antibacterials > Cell wall biosynthesis inhibitor, beta-lactam > Extended spectrum penicillin

Comment
* ATC code: J01CA04
* Chemical structure group: DG00520
* Product (DG00520): D00229<JP/US>
* Product (mixture): D06485<JP/US>

Cross-references
* CAS: 34642-77-8
* PubChem: 17397082
* LigandBox: D02925
* NIKKAJI: J250.938E
